Organism: Clavibacter michiganensis subsp. michiganensis (strain NCPPB 382)

Sub-pathway: chorismate from D-erythrose 4-phosphate and phosphoenolpyruvate
Step 7 of 7: Chorismate synthase, gene aroC (CMM_1798), UniProt A5CRZ1, EC 4.2.3.5
  5-O-(1-carboxyvinyl)-3-phosphoshikimate = chorismate + phosphate [RHEA:21020]
  Cofactors: FMNH2
  Function: Catalyzes the anti-1,4-elimination of the C-3 phosphate and the C-6 proR hydrogen from 5-enolpyruvylshikimate-3-phosphate (EPSP) to yield chorismate, which is the branch point compound that serves as the starting substrate for the three terminal pathways of aromatic amino acid biosynthesis. This reaction introduces a second double bond into the aromatic ring system.
  Evidence for the pathway: by sequence model

Pathway: chorismate biosynthesis (metabolic intermediate biosynthesis) in Clavibacter michiganensis subsp. michiganensis (strain NCPPB 382).
